Caption: Schematic representation of the several signaling pathways discussed in the text that act on M-type (KCNQ) K+ channels. The figure depicts the M1 muscarinic receptor (M1R) and the B2 bradykinin receptor (B2R) both using Gq/11 G proteins, with the primary mechanism of action being via depletion of PIP2 in the former case, and Ca2+–calmodulin (CaM) in the latter case. PLC, GTP/GDP exchange, and the Mg2+ ion are needed for both signals. PI4-kinase needs ATP to synthesize PI(4)P from PI (not depicted is PI(4)P5-kinase that produces PIP2 from PI(4)P). Besides the role of the Ca2+ ion in the left pathway, is its requirement at sufficient levels for PLC activity, and its putative role in stimulation of PI4-kinase. Association between the plasma membrane B2R, but not the M1R, and the endoplasmic reticulum (ER) membrane IP3R specifies bradykinin, but not muscarinic, stimulation to raise intracellular Ca2+. IP3 produced by M1R-induced hydrolysis of PIP2 has not been shown to have any consequence. A-kinase anchoring protein 79/150 (AKAP) is shown recruiting PKC to the channel, where it may sensitize it to depletion of PIP2. Finally, Src tyrosine kinase (Src) modulates the channel, seemingly unrelated to G-protein actions. References are given in the text.
Paper: Why Biophysicists Make Models. Mark S. Shapiro. J Gen Physiol. 2004 Jun;123(6):657-662. PMC2234568, F igure  1
Pathway figure: F igure  1
